Pathway: 5-phospho-alpha-D-ribose 1-diphosphate biosynthesis
Organism: Aquifex aeolicus (strain VF5)

Class: Metabolic intermediate biosynthesis

Sub-pathway: 5-phospho-alpha-D-ribose 1-diphosphate from D-ribose 5-phosphate (route I)
Step 1 of 1: Ribose-phosphate pyrophosphokinase, gene prs (aq_1636), UniProt O67556, EC 2.7.6.1
  D-ribose 5-phosphate + ATP = 5-phospho-alpha-D-ribose 1-diphosphate + AMP + H(+) [RHEA:15609]
  Cofactors: Mg(2+)
  Location: Cytoplasm
  Evidence for the pathway: by sequence model
